EC 2.7.2.12: acetate kinase (diphosphate) (BRENDA)
Reaction: diphosphate + acetate = phosphate + acetyl phosphate
Class: Transferases > Transferring phosphorus-containing groups > Phosphotransferases with a carboxy group as acceptor
Synonyms: acetate kinase (PPi), ACK, diphosphate-specific AK, EhACK, phosphotransferase, pyrophosphate-acetate, PPi-dependent AK, PPi-ehiAK, PPi-forming acetate kinase, pyrophosphate-acetate phosphotransferase, pyrophosphate-dependent AK, pyrophosphate:acetate phosphotransferase
KEGG pathways: Pyruvate metabolism

Reeves, R.; Guthrie, J.D. Acetate kinase (pyrophosphate). A fourth pyrophosphate-dependent kinase from Entamoeba histolytica (1975), Biochem. Biophys. Res. Commun., 66, 1389-1395.
Organisms: Entamoeba histolytica, Entamoeba histolytica H200
Substrates and products: no activity with ADP, GDP, UDP, IDP or CDP [Entamoeba histolytica, Entamoeba histolytica H200]; phosphate + acetyl phosphate <=> diphosphate + acetate (much greater activity in the direction of acetate formation) [Entamoeba histolytica, Entamoeba histolytica H200]
Metals and ions: MgCl2 (employed in assay mixture) [Entamoeba histolytica]
KM: 0.06 mM for acetyl phosphate (pH 7, 30°C) [Entamoeba histolytica]; 2.2 mM for phosphate (pH 7, 30°C) [Entamoeba histolytica]
Storage: 4°C, under N2, stable for a week [Entamoeba histolytica]

Fowler, M.L.; Ingram-Smith, C.; Smith, K.S. Novel pyrophosphate-forming acetate kinase from the protist Entamoeba histolytica (2012), Eukaryot. Cell, 11, 1249-1256.
Organisms: Entamoeba histolytica
Substrates and products: diphosphate + acetate <=> phosphate + acetyl phosphate; diphosphate + butyrate -> phosphate + butyryl phosphate; diphosphate + hexanoate -> ?; diphosphate + valerate -> phosphate + valeryl phosphate; unlike other characterized ACKs, EhACK shows only diphosphate-dependent activity in the direction of acetyl phosphate formation. ATP does not serve as a phosphoryl donor; phosphate + acetyl phosphate <=> diphosphate + acetate; propionate + acetate -> phosphate + propionyl phosphate
Metals and ions: Co2+; Mg2+; Mn2+ (only weak activity)
KM: 0.5 mM for acetyl phosphate (37°C, pH 7, wild-type); 0.51 mM for acetyl phosphate (37°C, pH 7, mutant V87G); 0.53 mM for acetyl phosphate (37°C, pH 7, mutant V87A); 0.69 mM for acetyl phosphate (37°C, pH 7, mutant H172A); 1.6 mM for acetyl phosphate (37°C, pH 7, mutant I116A); 1.9 mM for diphosphate (co-substrate: hexanoate, 45°C, pH 7.5, mutant T223P); 2 mM for acetyl phosphate (37°C, pH 7, mutant T223P); 2.4 mM for acetyl phosphate (37°C, pH 7, mutant I116L); 3 mM for diphosphate (co-substrate: valerate, 45°C, pH 7.5, mutant T223P); 3.2 mM for diphosphate (co-substrate: butyrate, 37°C, pH 7.5, wild-type); 3.6 mM for diphosphate (co-substrate: acetyl phosphate, 37°C, pH 7.5, wild-type); 4 mM for diphosphate (co-substrate: propionate, 45°C, pH 7.5, mutant T223P); 4.8 mM for diphosphate (co-substrate: propionate, 37°C, pH 7.5, wild-type); 4.9 mM for diphosphate (co-substrate: butyrate, 45°C, pH 7.5, mutant T223P); 6.3 mM for diphosphate (co-substrate: acetate, 45°C, pH 7.5, mutant T223P); 6.3 mM for diphosphate (co-substrate: valerate, 37°C, pH 7.5, wild-type); 8 mM for acetyl phosphate (37°C, pH 7, mutant H117A); 16.3 mM for diphosphate (co-substrate: hexanoate, 37°C, pH 7.5, wild-type); 20.4 mM for hexanoate (45°C, pH 7.5, mutant T223P); 20.5 mM for hexanoate (45°C, pH 7.5, wild-type); 41.6 mM for valerate (45°C, pH 7.5, mutant T223P); 48.9 mM for phosphate (co-substrate: acetyl phosphate, 37°C, pH 7, wild-type); 56.5 mM for Butyrate (45°C, pH 7.5, mutant T223P); 56.7 mM for valerate (45°C, pH 7.5, wild-type); 75.6 mM for Butyrate (45°C, pH 7.5, wild-type); 79.8 mM for propionate (45°C, pH 7.5, wild-type); 98.7 mM for propionate (45°C, pH 7.5, mutant T223P); 106 mM for acetate (45°C, pH 7.5, wild-type); 169 mM for acetate (45°C, pH 7.5, mutant T223P)
kcat: 0.051 s-1 for hexanoate (45°C, pH 7.5, wild-type); 0.065 s-1 for hexanoate (45°C, pH 7.5, mutant T223P); 0.18 s-1 for Butyrate (45°C, pH 7.5, mutant T223P); 0.19 s-1 for valerate (45°C, pH 7.5, wild-type); 0.21 s-1 for valerate (45°C, pH 7.5, mutant T223P); 0.33 s-1 for Butyrate (45°C, pH 7.5, wild-type); 0.61 s-1 for propionate (45°C, pH 7.5, mutant T223P); 1.16 s-1 for propionate (45°C, pH 7.5, wild-type); 1.3 s-1 for acetate (45°C, pH 7.5, mutant T223P); 1.76 s-1 for acetate (37°C, pH 7, wild-type); 2 s-1 for acetyl phosphate (37°C, pH 7, mutant H172A); 21 s-1 for acetyl phosphate (37°C, pH 7, mutant H117A); 97 s-1 for acetyl phosphate (37°C, pH 7, mutant V87G); 280 s-1 for acetyl phosphate (37°C, pH 7, mutant I116A); 344 s-1 for acetyl phosphate (37°C, pH 7, mutant I116L); 1218 s-1 for acetyl phosphate (37°C, pH 7, mutant V87A); 1939 s-1 for acetyl phosphate (37°C, pH 7, wild-type); 8333 s-1 for acetyl phosphate (37°C, pH 7, mutant T223P)
kcat/KM: 0.0025 mM-1 s-1 for hexanoate (45°C, pH 7.5, wild-type); 0.0032 mM-1 s-1 for Butyrate (45°C, pH 7.5, mutant T223P); 0.0032 mM-1 s-1 for hexanoate (45°C, pH 7.5, mutant T223P); 0.0034 mM-1 s-1 for valerate (45°C, pH 7.5, wild-type); 0.0043 mM-1 s-1 for Butyrate (45°C, pH 7.5, wild-type); 0.0049 mM-1 s-1 for valerate (45°C, pH 7.5, mutant T223P); 0.0062 mM-1 s-1 for propionate (45°C, pH 7.5, mutant T223P); 0.0077 mM-1 s-1 for acetate (45°C, pH 7.5, mutant T223P); 0.015 mM-1 s-1 for propionate (45°C, pH 7.5, wild-type); 0.016 mM-1 s-1 for acetate (45°C, pH 7.5, wild-type); 3846 mM-1 s-1 for acetyl phosphate (37°C, pH 7, wild-type)
Variants: H117A (mutant is inactive in the direction of acetyl phosphate formation. In the direction of acetate formation, alteration of the His117 results in a 16fold increase in the Km for acetyl phosphate and a 95fold decreased kcat, and for a 1500fold reduction in catalytic efficiency); H172A (mutant is inactive in the direction of acetyl phosphate formation. The His172Ala mutant has a similar Km for acetyl phosphate as wild-type, the kcat value is reduced 970fold); I116A (mutant shows no substantial change in the Km for acetate, mutant has a 26fold decreased kcat. In the direction of acetate formation, the Ile116Ala and Ile116Leu variants both display a mild increase in the Km for acetyl phosphate and decreased kcat, resulting in 22- to 27fold-decreased catalytic efficiencies, respectively); I116L (mutant shows no substantial change in the Km for acetate. In the direction of acetate formation, the Ile116Ala and Ile116Leu variants both display a mild increase in the Km for acetyl phosphate and decreased kcat, resulting in 22- to 27fold-decreased catalytic efficiencies, respectively); T223G (mutant shows significant activity in the acetate-forming direction of the assay but does not display activity in the acyl phosphate-forming direction with any acyl substrate); T223P (mutant shows little effect on enzyme activity in the direction of acyl phosphate formation. The enzyme remains capable of utilizing substrates as long as hexanoate, and the Km and kcat values for each substrate are comparable to wild-type. In the direction of acetate formation, the Km for acetyl phosphate increases 4fold, the kcat also shows a 4fold increase, and thus the catalytic efficiency, kcat/Km, is unchanged); V87A (mutant displays 16- to 20fold decreased turnover rates in the direction of acetate synthesis but no change in the Km for acetyl phosphate, and they are inactive in the acetyl phosphate-forming direction); V87G (mutant displays 16- to 20fold decreased turnover rates in the direction of acetate synthesis but no change in the Km for acetyl phosphate, and they are inactive in the acetyl phosphate-forming direction)
pH optimum: 7 (assay at)
Temperature optimum: 37 °C (acetate-forming direction); 45 °C (acetyl phosphate-forming direction)
Cloning: expressed in Escherichia coli as a His-tagged fusion protein
Purification: using Ni-NTA chromatography
Names used: EhACK

Pineda, E.; Vazquez, C.; Encalada, R.; Nozaki, T.; Sato, E.; Hanadate, Y.; Nequiz, M.; Olivos-Garcia, A.; Moreno-Sanchez, R.; Saavedra, E. Roles of acetyl-CoA synthetase (ADP-forming) and acetate kinase (PPi-forming) in ATP and PPi supply in Entamoeba histolytica (2016), Biochim. Biophys. Acta, 1860, 1163-1172.
Organisms: Entamoeba histolytica
Protein: C4M1C3
Natural substrates and products: phosphate + acetyl phosphate <=> diphosphate + acetate
Substrates and products: diphosphate + acetate <=> phosphate + acetyl phosphate
KM: 0.02 mM for acetyl phosphate (pH 7.0, 37°C, recombinant enzyme); 0.07 mM for acetyl phosphate (pH 6.0, 37°C, recombinant enzyme); 2.2 mM for phosphate (pH 7.0, 37°C, recombinant enzyme); 2.6 mM for phosphate (pH 6.0, 37°C, recombinant enzyme)
kcat: 21 s-1 for acetyl phosphate (pH 6.0, 37°C, recombinant enzyme); 30 s-1 for acetyl phosphate (pH 7.0, 37°C, recombinant enzyme)
kcat/KM: 9 mM-1 s-1 for phosphate (pH 6.0, 37°C, recombinant enzyme); 12 mM-1 s-1 for phosphate (pH 7.0, 37°C, recombinant enzyme); 300 mM-1 s-1 for acetyl phosphate (pH 6.0, 37°C, recombinant enzyme); 1500 mM-1 s-1 for acetyl phosphate (pH 7.0, 37°C, recombinant enzyme)
Function: malfunction (AcK gene silencing does not affect acetate production in the parasites but promotes a slight decrease (10-20%) in the hexose phosphates and phosphate levels. Amoebae lacking ADP-forming acetyl-CoA synthetase activity are unable to reestablish the acetyl-CoA/CoA ratio after an oxidative stress challenge); physiological function (The enzyme does not importantly contribute to ATP and phospate supply in the amoebae. Recombinant enzyme AcK shows activity only in the acetate formation direction. Enzyme AcK does not contribute to acetate production but might be marginally involved in phosphate and hexosephosphate homeostasis)
Source tissue: amoeba; trophozoite
Variants: constructio of an acetate kinase antisense knockout mutant strain
Subunits: monomer (1 * 45000, about, sequence calculation, x * 77000, about, recombinant His6-tagged enzyme, SDS-PAGE)
Molecular weight: 45000 Da; 77000 Da
pH optimum: 6 (diphosphate and acetate formation reaction, assay at); 7 (acetyl phosphate formation reaction, assay at)
Temperature optimum: 37 °C (assay at)
Cloning: gene CL6EHI_170010, DNA and amino acid sequence determination and analysis, quantitative expression analysis by qRT-PCR, recombinant overexpression of His6-tagged enzyme in Escherichia coli strain BL21(DE3)
Purification: recombinant His6-tagged enzyme from Escherichia coli strain BL21(DE3) by cobalt affinity chromatography
Names used: ACK; PPi-forming acetate kinase

Yoshioka, A.; Murata, K.; Kawai, S. Structural and mutational analysis of amino acid residues involved in ATP specificity of Escherichia coli acetate kinase (2014), J. Biosci. Bioeng., 118, 502-507.
Organisms: Entamoeba histolytica
Natural substrates and products: diphosphate + acetate -> phosphate + acetyl phosphate
Substrates and products: no activity with ATP
Cofactors: diphosphate (purified enzyme PPi-ehiAK utilizes diphosphate, but not ATP, as a phosphoryl donor); no activity with ATP
Metals and ions: Mg2+ (required)
KM: Michaelis-Menten kinetics; 3.3 mM for diphosphate (pH 6.5-7.5, 30°C, recombinant enzyme)
kcat: 2.6 s-1 for diphosphate (pH 6.5-7.5, 30°C, recombinant enzyme)
Function: evolution (residue Asn337 of ATP-ecoAK is particularly significant for the specificity to ATP. The five residues are highly conserved in 2625 PPi-ehiAK homologue implying that almost all organisms have ATP-dependent acetate kinase, EC 2.7.2.1, rather than diphosphate-dependent acetate kinase, EC 2.7.2.12); substrate-binding site structure and comparison with ATP-dependent acetate kinase, EC 2.7.2.1, overview
Subunits: x * 44000, recombinant His-tagged enzyme, SDS-PAGE
Molecular weight: 44000 Da (x * 44000, recombinant His-tagged enzyme, SDS-PAGE)
pH optimum: 6.5 (assay at, diphosphate forming reaction direction); 6.5-7.5 (acetyl phosphate-forming reaction direction, assay at)
Temperature optimum: 30 °C (assay at)
Cloning: sequence comparisons, recombinant overexpression of His-tagged enzyme in Escherichia coli strain MK3648
Names used: diphosphate-specific AK; PPi-dependent AK; PPi-ehiAK; pyrophosphate-dependent AK

Pineda, E.; Vazquez, C.; Encalada, R.; Nozaki, T.; Sato, E.; Hanadate, Y.; Nequiz, M.; Olivos-Garcia, A.; Moreno-Sanchez, R.; Saavedra, E. Roles of acetyl-CoA synthetase (ADP-forming) and acetate kinase (PPi-forming) in ATP and PPi supply in Entamoeba histolytica (2016), Biochim. Biophys. Acta, 1860, 1163-1172 .
Organisms: Entamoeba histolytica
Protein: C4M1C3
Substrates and products: D-glucose 6-phosphate, D-fructose 6-phosphate, D-fructose 1,6-bisphophate, ADP, ATP and AMP used at the physiological concentrations and 1 mM each of 3-phosphoglycerate, 2-phosphoglycerate, phosphoenolpyruvate, UDP-glucose, UTP, O-phosphoserine and phosphocreatine are no substrates for the enzyme. The enzyme has no activity in the acetyl phosphate-forming direction; phosphate + acetyl phosphate => diphosphate + acetate
KM: 0.02 mM for acetyl phosphate (at pH 6.0 and 37°C); 0.07 mM for acetyl phosphate (at pH 6.0 and 37°C); 2.2 mM for phosphate (at pH 6.0 and 37°C); 2.6 mM for phosphate (at pH 6.0 and 37°C)
kcat: 21 s-1 for phosphate (at pH 6.0 and 37°C); 21 s-1 for acetyl phosphate (at pH 6.0 and 37°C); 30 s-1 for phosphate (at pH 7.0 and 37°C); 30 s-1 for acetyl phosphate (at pH 7.0 and 37°C)
kcat/KM: 9 mM-1 s-1 for phosphate (at pH 6.0 and 37°C); 12 mM-1 s-1 for phosphate (at pH 6.0 and 37°C); 355 mM-1 s-1 for acetyl phosphate (at pH 6.0 and 37°C); 1400 mM-1 s-1 for acetyl phosphate (at pH 6.0 and 37°C)
Function: metabolism (the enzyme does not contribute to acetate production but might be marginally involved in diphosphate and hexosephosphate homeostasis)
Source tissue: trophozoite
Subunits: homodimer (2 * 45000, His-tagged enzyme, SDS-PAGE)
pH optimum: 7.5
Purification: Co2+ affinity column chromatography
Names used: acetate kinase (PPi-forming); ACK; PPi-forming acetate kinase

Dang, T.; Ingram-Smith, C. Investigation of pyrophosphate versus ATP substrate selection in the Entamoeba histolytica acetate kinase (2017), Sci. Rep., 7, 5912 .
Organisms: Entamoeba histolytica
Protein: C4M1C3
Natural substrates and products: acetate + diphosphate <=> acetyl phosphate + phosphate; acetyl phosphate + phosphate <=> acetate + diphosphate
Metals and ions: Mg2+ (5 mM used in assay conditions)
Inhibitors (-): ADP (80% inhibition at 1 mM); ATP (about 30% inhibition at 1 mM); not inhibited by AMP
IC50: 2.4 mM for ATP (mutant enzyme D272A/R274A/Q323G/M324I, in the acetate-forming direction, at pH 7.0 and 37°C); 4.2 mM for ATP (mutant enzyme Q323G/M324I, in the acetate-forming direction, at pH 7.0 and 37°C); 4.8 mM for ATP (mutant enzyme Q323A/M324A, in the acetate-forming direction, at pH 7.0 and 37°C); 6.1 mM for ATP (wild type enzyme, in the acetate-forming direction, at pH 7.0 and 37°C)
KM: 0.34 mM for acetyl phosphate (mutant enzyme Q323A/M324A, at pH 7.0 and 37°C); 0.47 mM for acetyl phosphate (mutant enzyme Q323G/M324I, at pH 7.0 and 37°C); 0.57 mM for acetyl phosphate (wild type enzyme, at pH 7.0 and 37°C); 0.66 mM for acetyl phosphate (mutant enzyme D272A/R274A/Q323G/M324I, at pH 7.0 and 37°C); 2 mM for diphosphate (mutant enzyme Q323G/M324I, at pH 5.5 and 45°C); 2.1 mM for diphosphate (wild type enzyme, at pH 5.5 and 45°C); 2.3 mM for diphosphate (mutant enzyme Q323A/M324A, at pH 5.5 and 45°C); 7.3 mM for phosphate (mutant enzyme Q323G/M324I, at pH 7.0 and 37°C); 8.2 mM for phosphate (mutant enzyme Q323A/M324A, at pH 7.0 and 37°C); 14 mM for phosphate (wild type enzyme, at pH 7.0 and 37°C); 18 mM for phosphate (mutant enzyme D272A/R274A/Q323G/M324I, at pH 7.0 and 37°C); 166 mM for acetate (wild type enzyme, at pH 5.5 and 45°C); 372 mM for acetate (mutant enzyme Q323G/M324I, at pH 5.5 and 45°C); 566 mM for acetate (mutant enzyme Q323A/M324A, at pH 5.5 and 45°C)
kcat: 0.052 s-1 for acetyl phosphate (mutant enzyme D272A/R274A/Q323G/M324I, at pH 7.0 and 37°C); 0.076 s-1 for phosphate (mutant enzyme D272A/R274A/Q323G/M324I, at pH 7.0 and 37°C); 0.36 s-1 for diphosphate (mutant enzyme Q323A/M324A, at pH 5.5 and 45°C); 0.45 s-1 for diphosphate (mutant enzyme Q323G/M324I, at pH 5.5 and 45°C); 0.51 s-1 for acetate (mutant enzyme Q323A/M324A, at pH 5.5 and 45°C); 0.51 s-1 for acetate (mutant enzyme Q323G/M324I, at pH 5.5 and 45°C); 0.9 s-1 for diphosphate (wild type enzyme, at pH 5.5 and 45°C); 1.4 s-1 for acetate (wild type enzyme, at pH 5.5 and 45°C); 2-8 s-1 for phosphate (mutant enzyme Q323G/M324I, at pH 7.0 and 37°C); 14 s-1 for acetyl phosphate (mutant enzyme Q323A/M324A, at pH 7.0 and 37°C); 20 s-1 for phosphate (mutant enzyme Q323A/M324A, at pH 7.0 and 37°C); 32 s-1 for acetyl phosphate (mutant enzyme Q323G/M324I, at pH 7.0 and 37°C); 196 s-1 for phosphate (wild type enzyme, at pH 7.0 and 37°C); 266 s-1 for acetyl phosphate (wild type enzyme, at pH 7.0 and 37°C)
kcat/KM: 0.0009 mM-1 s-1 for acetate (mutant enzyme Q323A/M324A, at pH 5.5 and 45°C); 0.0014 mM-1 s-1 for acetate (mutant enzyme Q323G/M324I, at pH 5.5 and 45°C); 0.004 mM-1 s-1 for phosphate (mutant enzyme D272A/R274A/Q323G/M324I, at pH 7.0 and 37°C); 0.0086 mM-1 s-1 for acetate (wild type enzyme, at pH 5.5 and 45°C); 0.08 mM-1 s-1 for acetyl phosphate (mutant enzyme D272A/R274A/Q323G/M324I, at pH 7.0 and 37°C); 0.16 mM-1 s-1 for diphosphate (mutant enzyme Q323A/M324A, at pH 5.5 and 45°C); 0.23 mM-1 s-1 for diphosphate (mutant enzyme Q323G/M324I, at pH 5.5 and 45°C); 0.44 mM-1 s-1 for diphosphate (wild type enzyme, at pH 5.5 and 45°C); 2.5 mM-1 s-1 for phosphate (mutant enzyme Q323A/M324A, at pH 7.0 and 37°C); 3.8 mM-1 s-1 for phosphate (mutant enzyme Q323G/M324I, at pH 7.0 and 37°C); 14 mM-1 s-1 for phosphate (wild type enzyme, at pH 7.0 and 37°C); 42 mM-1 s-1 for acetyl phosphate (mutant enzyme Q323A/M324A, at pH 7.0 and 37°C); 68 mM-1 s-1 for acetyl phosphate (mutant enzyme Q323G/M324I, at pH 7.0 and 37°C); 467 mM-1 s-1 for acetyl phosphate (wild type enzyme, at pH 7.0 and 37°C)
Variants: D272A/R274A/Q323G/M324I (the mutations decrease kcat in the acetate-forming direction by about 2500-5000fold but have little effect on Km for either substrate compared to the wild type enzyme. This mutant has no detectable activity in the acetyl phosphate-forming direction); DELTAG203/Q323G/M324I (inactive); Q323A/M324A (the variant displays similar Km values for acetyl phosphate and slightly decreased Km values for phosphate as the wild type enzyme but the kcat value is decreased 19fold resulting in about 11fold reduced catalytic efficiency. In the direction of acetyl phosphate formation, these variant displays slightly increased Km for acetate but no increase in Km for diphosphate and only mild decrease in kcat); Q323G/M324I (the variant displays similar Km values for acetyl phosphate and slightly decreased Km values for phosphate as the wild type enzyme but the kcat value is decreased 8.3fold resulting in about 7fold reduced catalytic efficiency. In the direction of acetyl phosphate formation, these variant displays slightly increased Km for acetate but no increase in Km for diphosphate and only mild decrease in kcat)
Cloning: expressed in Escherichia coli YBS121 DELTAack DELTApta cells
Names used: ACK